Organism: Arabidopsis thaliana
Source: GreenCells
Tissue: root

Published markers (3):
- AT2G21100 (Disease resistance-responsive (dirigent-like protein) family protein): -; https://doi.org/10.1016/j.molp.2021.01.001
- CASP2 (Uncharacterized protein family (UPF0497)): CASP2; https://doi.org/10.1016/j.molp.2021.01.001
- CASP3 (Uncharacterized protein family (UPF0497)): CASP3; https://doi.org/10.1016/j.molp.2021.01.001

Cell type: EndodErmis, root
